A lipid-related gene of Arabidopsis thaliana (LIPID MAPS Proteome Database).

Summary: glucose6-Phosphate/phosphate transporter 2

Name of this entry: GPT2, glucose-6-phosphate/phosphate translocator 2 (Arabidopsis thaliana).